Possible Homo sapiens genes, matched automatically to the figure's text: IL1A, IL1B

Caption: Differentially expressed genes of ROS pathway in response to saline stress.
Paper: de novo transcriptomic profiling of differentially expressed genes in grass halophyte Urochondra setulosa under high salinity. Anita Mann, et al. Sci Rep. 2021;11:5548. PMC7970929, F9
Pathway figure: Differentially expressed genes of ROS pathway in response to saline stress
